PML (promyelocytic leukemia)
Signalling relations curated in SPIKE. Organism: Homo sapiens.

- Member of: PML-NB  (complex)
- Upstream: CK2 inhibits (-) PML by phosphorylation [Bernardi 2008, PMID 18931695]
- Upstream: TP53 activates (+) PML by transcription regulation. Automated transfer [Riley 2008, PMID 18431400]
- Upstream: HIPK2 activates (+) PML by phosphorylation [Gresko 2009, PMID 19015637]
- Upstream: SUMO ligases regulates (effect not stated) PML by sumoylation [Bernardi 2008, PMID 18931695]
- Downstream: PML activates (+) KAT5 by physical interaction [Wu 2009, PMID 19150978]
- Downstream: PML activates (+) the regulation of YAP1 by SUMO ligases by physical interaction, acting on YAP1 [Lapi 2008, PMID 19111660]
- Downstream: PML activates (+) TOPBP1 by physical interaction [Yang 2003, PMID 12919958]
- Downstream: PML activates (+) the regulation of TP53 by CSNK1A1 by physical interaction, acting on CSNK1A1 [Alsheich-Bartok 2008, PMID 18246126]
- Interacts with: THRA (IP) [PMID 16189514]; TGIF1 [PMID 18511908]; TDG (IP) [PMID 16189514]; MDM2 (IP) [PMID 12915590, 16713569]; TOP3A [PMID 18418389]; TP53 (IP) [PMID 12915590, 16713569]; GATA2 (IP) [PMID 16189514]; CDKN2A [PMID 12740913]; ZFYVE9 (IP) [PMID 16189514, 18511908]; NCOR1 (IP) [PMID 16713569]; SUMO2 (IP) [PMID 16713569]; MAPK14 (IP) [PMID 16189514]; SUV39H1 (Y2H) [PMID 17145710]; FOS (IP) [PMID 16189514]; SP1 (IP) [PMID 16713569]; STAT3 (IP) [PMID 16189514]; ARNT [PMID 12354770]; EIF4E (IP) [PMID 16189514]; CSNK2A1 (Y2H) [PMID 16873060, 17145710]; HIPK1 [PMID 12529400]; TRIM69 (IP) [PMID 16189514]; CREBBP (IP) [PMID 16713569]; SMAD3 (IP) [PMID 16189514]; HDAC3 (IP) [PMID 16189514]; RARA (IP) [PMID 10610177, 16713569]
- Interacts with: RB1 (IP) [PMID 16189514]; RELA (IP) [PMID 12540841, 16713569]; PRB1 [PMID 12915590]; ZBTB16 (IP) [PMID 9294197, 16189514]; NR4A1 (IP) [PMID 16713569]; RPL11 (IP) [PMID 16189514]; DAXX (Y2H) [PMID 10669754, 17145710]; SUMO1 (IP) [PMID 11948183, 16189514, 17036045]; KAT5 [PMID 19150978]; HHEX (IP) [PMID 10597310, 16189514]; ATF2 [PMID 9671405]; HDAC1 (IP) [PMID 16713569]